Network: HPV E6 to intrinsic apoptotic pathway
KEGG network element N00384, Homo sapiens
Type: Pathogen

Definition:
E6 -| BAD

Steps:
Step 1: E6 (Alphapapillomavirus protein E6) inhibits BAD.

Perturbants:
  K21807 (E6)  E6; HPV protein E6

Genes:
  BAD; BCL2 associated agonist of cell death (GeneID 572)

Network maps:
  Human papillomavirus (HPV) (nt06166)

Pathways:
  Human papillomavirus infection (hsa05165)

Diseases:
  Cervical cancer (H00030)

References:
  Chen J. Signaling pathways in HPV-associated cancers and therapeutic implications. Rev Med Virol 25 Suppl 1:24-53 (2015) doi:10.1002/rmv.1823
